Reaction: chlorophyllide a (MNXM1108183) + 2 H(+) (MNXM1) = pheophorbide a (MNXM1364548) + Mg(2+) (MNXM653)
Mass and charge balanced.
Compounds:
- chlorophyllide a (MNXM1108183; chebi:16900), C35H34MgN4O5, charge 0, SMILES C=CC1=C2C=C3C(C)=C(CC)C4=[N+]3[Mg-2]35N2C(=C1C)C=C1[C@@H](C)[C@H](CCC(=O)O)C(=[N+]13)C1=C2C(=C(C)C(=C4)N25)C(=O)[C@@H]1C(=O)OC
- H(+) (MNXM1; mnx:PROTON), H, charge 1, SMILES [H+]
- pheophorbide a (MNXM1364548; chebi:38257), C35H36N4O5, charge 0, SMILES C=CC1=C(C)/C2=C/C3=N/C(=C4\C5=C(C(=O)[C@@H]4C(=O)OC)C(C)=C(/C=C4\N=C(/C=C/1N2)C(C)=C4CC)N5)[C@@H](CCC(=O)O)[C@@H]3C
- Mg(2+) (MNXM653; chebi:18420), Mg, charge 2, SMILES [Mg+2]

The same reaction in each source database:
- KEGG: Chlorophyllide + 2 H+ <=> Pheophorbide a + Magnesium cation

Names: chlorophyllide magnesium-lyase (pheophorbide-forming); magnesium dechelatase
EC numbers: 4.99.1.10 (magnesium dechelatase)
Source identifiers: KEGG R09033
MetaNetX MNXR198648
